Relations of Homo sapiens KRT18P23 in Comparative Toxicogenomics Database, through Pathway Commons

KRT18P23 is affected by benzo[a]pyrene [PMID 26238291]; cylindrospermopsin [PMID 24921660].